A KEGG ortholog group

## Reactions catalysed
Validone 7-phosphate <=> Validamine 7-phosphate (R11238)

## Pathways
Acarbose and validamycin biosynthesis (map00525)
Metabolic pathways (map01100)
Biosynthesis of secondary metabolites (map01110)

## Modules
Validamycin A biosynthesis, sedoheptulopyranose-7P => validamycin A (M00815)

This ortholog is validone 7-phosphate aminotransferase.
KEGG ortholog K20435
Symbol: valM
EC: 2.6.1.-

## References
Bai L et al. Functional analysis of the validamycin biosynthetic gene cluster and engineered production of validoxylamine A. Chem Biol 13:387-97 (2006) doi:10.1016/j.chembiol.2006.02.002
